MNXR203045: reaction in the MetaNetX namespace

Reaction: acetyl-CoA + a ganglioside GD3 = a ganglioside Ac-O-7-GD3 + CoA
Mass and charge balanced.

The same reaction in each source database:
- Rhea 79495: a ganglioside GD3 + acetyl-CoA = a ganglioside Ac-O-7-GD3 + CoA
